# African trypanosomiasis - Homo sapiens (human)
KEGG pathway hsa05143
Organism: Homo sapiens (human) (Eukaryotes > Animals > Mammals > Primates)
Class: Human Diseases > Infectious disease: parasitic

Trypanosoma brucei, the parasite responsible for African trypanosomiasis (sleeping sickness), are spread by the tsetse fly in sub-Saharan Africa. The parasites are able to pass through the blood-brain barrier and cause neurological damage by inducing cytokines like TNF alpha, IFN gamma, and IL1. These cytokines and other metabolites such as nitric oxide and somnogenic prostaglandin D2 disturb circadian rhythms in patients with African trypanosomiasis.

[Interactions and regulation]
- TNF induces expression of VCAM1, SELE and ICAM1.
- FASLG activates FAS by binding.
- TLR9 activates MYD88.
- HBA1/HBA2/HBB binds HPR.
- THOP1 inhibits KNG1.
- IFNG induces expression of ICAM1 and IDO2/IDO1.
- F2RL1 activates GNAQ.
- GNAQ indirectly activates PLCB1 group (PLCB1, PLCB2, PLCB3, PLCB4).
- PLCB1 group indirectly activates PRKCA/PRKCB/PRKCG via Calcium cation.

[Genes]
- IGH (102723407): immunoglobulin heavy variable 4-38-2-like [K06856]
- IDO2 (169355): indoleamine 2,3-dioxygenase 2 [K00463; EC 1.13.11.52]
- F2RL1 (2150): F2R like trypsin receptor 1 [K04234]
- PLCB1 (23236): phospholipase C beta 1 [K05858; EC 3.1.4.11]
- GNAQ (2776): G protein subunit alpha q [K04634]
- HBA1 (3039): hemoglobin subunit alpha 1 [K13822]
- HBA2 (3040): hemoglobin subunit alpha 2 [K13822]
- HBB (3043): hemoglobin subunit beta [K13823]
- HPR (3250): haptoglobin-related protein [K14477]
- APOA1 (335): apolipoprotein A1 [K08757]
- ICAM1 (3383): intercellular adhesion molecule 1 [K06490]
- IFNG (3458): interferon gamma [K04687]
- FAS (355): Fas cell surface death receptor [K04390]
- IL1B (3553): interleukin 1 beta [K04519]
- FASLG (356): Fas ligand [K04389]
- IL6 (3569): interleukin 6 [K05405]
- IL10 (3586): interleukin 10 [K05443]
- IL12A (3592): interleukin 12A [K05406]
- IL12B (3593): interleukin 12B [K05425]
- IL18 (3606): interleukin 18 [K05482]
- IDO1 (3620): indoleamine 2,3-dioxygenase 1 [K00463; EC 1.13.11.52]
- KNG1 (3827): kininogen 1 [K03898]
- LAMA4 (3910): laminin subunit alpha 4 [K06241]
- MYD88 (4615): MYD88 innate immune signal transduction adaptor [K04729]
- NPPA (4878): natriuretic peptide A [K12334]
- PLCB2 (5330): phospholipase C beta 2 [K05858; EC 3.1.4.11]
- PLCB3 (5331): phospholipase C beta 3 [K05858; EC 3.1.4.11]
- PLCB4 (5332): phospholipase C beta 4 [K05858; EC 3.1.4.11]
- TLR9 (54106): toll like receptor 9 [K10161]
- PRKCA (5578): protein kinase C alpha [K02677; EC 2.7.11.13]
- PRKCB (5579): protein kinase C beta [K02677, K19662; EC 2.7.11.13, 2.7.11.13]
- PRKCG (5582): protein kinase C gamma [K02677, K19663; EC 2.7.11.13, 2.7.11.13]
- SELE (6401): selectin E [K06494]
- THOP1 (7064): thimet oligopeptidase 1 [K01392; EC 3.4.24.15]
- TNF (7124): tumor necrosis factor [K03156]
- VCAM1 (7412): vascular cell adhesion molecule 1 [K06527]
- APOL1 (8542): apolipoprotein L1 [K23585]

[Compounds on the reference map, across all species]
Calcium cation; L-Tryptophan; Diacylglycerol; L-Kynurenine; Nitric oxide; Prostaglandin E2; Prostaglandin D2; D-myo-Inositol 1,4,5-trisphosphate

[Diseases]
- African trypanosomiasis; Sleeping sickness (H00357)

[Related pathways]
- Tryptophan metabolism; Apoptosis; Complement and coagulation cascades; Toll-like receptor signaling pathway; Circadian rhythm

[References]
- Antoine-Moussiaux N et al. Host-parasite interactions in trypanosomiasis: on the way to an antidisease strategy. Infect Immun 77:1276-84 (2009) doi:10.1128/IAI.01185-08
- Enanga B et al. Sleeping sickness and the brain. Cell Mol Life Sci 59:845-58 (2002) doi:10.1007/s00018-002-8472-0
- Bisser S et al. Harbouring in the brain: A focus on immune evasion mechanisms and their deleterious effects in malaria and human African trypanosomiasis. Int J Parasitol 36:529-40 (2006) doi:10.1016/j.ijpara.2006.02.001
- Masocha W et al. Migration of African trypanosomes across the blood-brain barrier. Physiol Behav 92:110-4 (2007) doi:10.1016/j.physbeh.2007.05.045
- Lonsdale-Eccles JD and Grab DJ. Trypanosome hydrolases and the blood-brain barrier. Trends Parasitol 18:17-9 (2002) doi:10.1016/S1471-4922(01)02120-1
- Grab DJ and Kennedy PG. Traversal of human and animal trypanosomes across the blood-brain barrier. J Neurovirol 14:344-51 (2008) doi:10.1080/13550280802282934
- Kristensson K et al. African trypanosome infections of the nervous system: parasite entry and effects on sleep and synaptic functions. Prog Neurobiol 91:152-71 (2010) doi:10.1016/j.pneurobio.2009.12.001
- Pays E and Vanhollebeke B. Human innate immunity against African trypanosomes. Curr Opin Immunol 21:493-8 (2009) doi:10.1016/j.coi.2009.05.024
- Donelson JE et al. Multiple mechanisms of immune evasion by African trypanosomes. Mol Biochem Parasitol 91:51-66 (1998) PMID:9574925
- Grab DJ et al. Protease activated receptor signaling is required for African trypanosome traversal of human brain microvascular endothelial cells. PLoS Negl Trop Dis 3:e479 (2009) doi:10.1371/journal.pntd.0000479
- Vanhollebeke B and Pays E. The trypanolytic factor of human serum: many ways to enter the parasite, a single way to kill. Mol Microbiol 76:806-14 (2010) doi:10.1111/j.1365-2958.2010.07156.x
